Organism: Homo sapiens

Steps (the source gives no order; links and order are inferred where one step's product is used by another):

Step 1
alpha-SP22/SP16 (SNCA) -> alpha-SP22/SP16 (SNCA) {active}
Next: step 2

Step 2
alpha-SP22/SP16 (SNCA) {active} -> Lewy Body
Next: cell death

Genes (2): PRKN, SNCA

Pathway: alpha-synuclein and parkin-mediated proteolysis in parkinson`s disease
BioCarta (as imported by the Pathway Interaction Database) parkinsonspathway

Outcomes:
- protein ubiquitination: positive regulators: Parkin (PRKN)
- cell death: positive regulators: Lewy Body